# Piroctone olamine (USAN)
KEGG drug D05505
Also called: Octopirox (TN)

Properties:
  Formula: C14H23NO2. C2H7NO
  Exact mass: 298.2256
  Mol weight: 298.42

Efficacy:
  Antiseborrheic

Classification:
  Risk category of Japanese OTC drugs > Second-class OTC drugs > Inorganic and organic chemicals > Piroctone olamine

Comment:
  Chemical structure group: DG02900

Cross-references:
  CAS: 68890-66-4
  PubChem: 47207174
  ChEBI: 59008
  LigandBox: D05505
  NIKKAJI: J334.415K
